Polyamine biosynthetic pathway reconstructed based on the de novo assembly and annotation of D
Transcriptome sequencing and annotation of the halophytic microalga Dunaliella salina   . Ling Hong, et al. J Zhejiang Univ Sci B. 2017 Oct;18(10):833-844. PMC5633768, F4

Polyamine biosynthetic pathway reconstructed based on the de novo assembly and annotation of D. salina transcriptomeEnzymes identified and unidentified are shown in the solid and dashed boxes, respectively, and include: speA (EC: 4.1.1.19), arginine decarboxylase; Adase (EC: 3.5.3.12), agmatine deiminase; speB (EC: 3.5.3.11), agmatinase; aguB (EC: 3.5.1.53), N-carbamoylputrescine amidase; ODC (EC: 4.1.1.17), ornithine decarboxylase; dsAM (EC: 4.1.1.50), S-adenosylmethionine decarboxylase; SPDS (EC: 2.5.1.16), spermidine synthase; SPS (EC: 2.5.1.22), spermine synthase. The digits behind the colon (:) in each box represent the number of assigned transcripts of enzymes. Key enzyme is shown with a superscript symbol (*) next to the box. Arg, arginine; Agm, agmatine; CPut, carbamoyl-putrescine; Put, putrescine; AdoMet, S-adenosyl-L-methionine; DcAdoMet, S-adenosyl-metioninamine; Orn, ornithine; Spd, spermidine; Spm, spermine
